MNXR118416: 3beta-hydroxysteroid-4alpha-carboxylate 3-dehydrogenase (decarboxylating)

Reaction: a 3beta-hydroxysteroid-4alpha-carboxylate (MNXM102297) + NAD(P) (MNXM137) = CO2 (MNXM13) + NAD(P)H (MNXM162231) + a 3-oxosteroid (MNXM734939)
Not balanced or not checked.
Compounds:
- a 3beta-hydroxysteroid-4alpha-carboxylate (MNXM102297; chebi:136966), C20H30O3*, charge -1, SMILES [*]C1CCC2C3CCC4[C@H](C(=O)[O-])[C@@H](O)CCC4(C)C3CCC12C
- NAD(P) (MNXM137; metacycM:NAD-P-OR-NOP), C21H25N7O14P2*, charge -1, SMILES [*]O[C@@H]1[C@H](O)[C@@H](COP(=O)([O-])OP(=O)([O-])OC[C@H]2O[C@@H]([N+]3=CC=CC(C(N)=O)=C3)[C@H](O)[C@@H]2O)O[C@H]1N1C=NC2=C(N)N=CN=C21
- CO2 (MNXM13; chebi:16526), CO2, charge 0, SMILES O=C=O
- NAD(P)H (MNXM162231; metacycM:NADH-P-OR-NOP), C21H26N7O14P2*, charge -2, SMILES [*]O[C@@H]1[C@H](O)[C@@H](COP(=O)([O-])OP(=O)([O-])OC[C@H]2O[C@@H](N3C=CCC(C(N)=O)=C3)[C@H](O)[C@@H]2O)O[C@H]1N1C=NC2=C1N=CN=C2N
- a 3-oxosteroid (MNXM734939; chebi:47788), C19H29O*, charge 0, SMILES [*]C1CCC2C3CCC4CC(=O)CCC4(C)C3CCC12C
EC numbers: 1.1.1.170 (3beta-hydroxysteroid-4alpha-carboxylate 3-dehydrogenase (decarboxylating))

The same reaction in each source database:
- MetaCyc RXN-13926: a 3beta-hydroxy-4alpha-carboxysteroid + NAD(P)+ => a 3-oxosteroid + NAD(P)H + CO2
- ModelSEED rxn43013: NAD-P-OR-NOP + 3beta-hydroxy-4alpha-carboxy-sterols = CO2 + 3-Oxosteroids + NADH-P-OR-NOP
